MNXR178732: TRANS-RXNAVI-26433.ce.brachyexp.CPD-10729_CPD-10729

Reaction: alpha-L-fructofuranose (MNXM1107272) [side 1] = alpha-L-fructofuranose (MNXM1107272) [side 2]
Mass and charge balanced. Transport between compartments.
Compounds:
- alpha-L-fructofuranose (MNXM1107272; chebi:37727), C6H12O6, charge 0, SMILES OC[C@@H]1O[C@](O)(CO)[C@H](O)[C@H]1O

The same reaction in each source database:
- ModelSEED rxn29396 (TRANS-RXNAVI-26433.ce.brachyexp.CPD-10729_CPD-10729): alpha-L-fructofuranose [outside] = alpha-L-fructofuranose [inside]
